CAP1 (Homo sapiens): relations recorded in PhosphoSitePlus

CAP1 has its phosphorylation controlled by GSK3B [PMID 16674116, 17924679, 18088087, 18187866, 18212344, 18510355 and 41 more].